Causal activity model. Organism: Danio rerio.

1. pre-mRNA binding, enabled by protein-containing complex (made of hnrnpa1b, rpl22) [genetic interaction: PMID 28076796]
   happens during: gastrulation [PMID 28076796]
   input: smad2 [PMID 28076796]; smad2 [PMID 28076796]
   occurs in: nucleus [PMID 28076796]
   part of: regulation of mRNA cis splicing, via spliceosome (happens during gastrulation; input smad2) [PMID 28076796]
   directly regulates step 2 (smad2 activity) [genetic interaction, mutant phenotype: PMID 28076796]

2. activity of smad2 [mutant phenotype: PMID 28076796]
   is causally upstream of or within convergent extension involved in axis elongation [genetic interaction, mutant phenotype: PMID 28076796]

3. pre-mRNA binding, enabled by rpl22l1 [physical interaction: PMID 28076796]
   happens during: gastrulation [PMID 28076796]
   input: smad2 [PMID 28076796]
   occurs in: nucleus [PMID 28076796]
   part of: regulation of mRNA cis splicing, via spliceosome (happens during gastrulation; input smad2) [PMID 28076796]
   directly regulates step 4 (smad2 activity) [genetic interaction, mutant phenotype: PMID 28076796]

4. activity of smad2 [mutant phenotype: PMID 28076796]
   is causally upstream of or within convergent extension involved in axis elongation [genetic interaction, mutant phenotype: PMID 28076796]

5. pre-mRNA binding, enabled by rpl22 [genetic interaction, physical interaction: PMID 28076796]
   happens during: gastrulation [PMID 28076796]
   input: smad2 [PMID 28076796]
   occurs in: nucleus [PMID 28076796]
   part of: regulation of mRNA cis splicing, via spliceosome (happens during gastrulation; input smad2) [PMID 28076796]
   directly regulates step 6 (smad2 activity) [genetic interaction, mutant phenotype: PMID 28076796]

6. activity of smad2 [mutant phenotype: PMID 28076796]
   is causally upstream of or within convergent extension involved in axis elongation [genetic interaction, mutant phenotype: PMID 28076796]

Gene products: hnrnpa1b, rpl22, rpl22l1, smad2

Model: ZDB-PUB-171204-53